Regulator: PRDM6 (PR/SET domain 6)
Species: Homo sapiens
Database: CollecTRI2
Regulator class: DNA-binding transcription factor
Content: signed links from curated resources and from text mining of abstracts (ExTRI2); counts in brackets are statements of an increase or a decrease

Activated targets (1):
- MYCN (MYCN proto-oncogene, bHLH transcription factor): ExTRI2; PMID 10260009

Repressed targets (2):
- MYOCD (myocardin): ExTRI2 (0 up, 2 down); PMID 16537907
- GATA6 (GATA binding protein 6): ExTRI2 (0 up, 2 down); PMID 16537907

Targets with no sign in the literature, given a positive sign by the database's default rules (4):
- TFAP2B (transcription factor AP-2 beta): ExTRI2; PMID 35108221
- SOX9 (SRY-box transcription factor 9): ExTRI2; PMID 35108221
- WNT1 (Wnt family member 1): ExTRI2; PMID 35108221
- SOX6 (SRY-box transcription factor 6): ExTRI2; PMID 36602864
